(S)-reticuline biosynthesis
Source: HumanCyc, through Pathway Commons. Organism: Homo sapiens.
These relations were computed from reaction records, so a cited paper may support only one of the underlying steps.

Binary relations derived from the pathway's reactions:
L-tyrosine zwitterion is consumed under control of TYR [PMID 6766744, 6814365, 9770375, 11812790, 12028586, 12950725 and 3 more].
2-oxoglutarate(2-) is used to produce 3,4-dihydroxyphenylpyruvate; L-glutamate(1-) [PMID 429360, 454616, 754189, 1737786, 1931970, 1973834 and 49 more].
Each of 3,4-dihydroxyphenylacetaldehyde, dopaminium(1+) is used to produce (S)-norlaudanosoline.
(S)-norlaudanosoline is used to produce (S)-reticulinium(1+), S-adenosyl-L-homocysteine zwitterion.
3,4-dihydroxyphenylpyruvate is used to produce 3,4-dihydroxyphenylacetaldehyde.
Each of tyraminium, sapropterin is used to produce 4a-hydroxy-L-erythro-5,6,7,8-tetrahydrobiopterin, dopaminium(1+).
L-dopa zwitterion is used to produce 3,4-dihydroxyphenylpyruvate, L-glutamate(1-).
L-tyrosine zwitterion is used to produce tyraminium; L-dopa zwitterion [PMID 2575455, 8101641, 10691773].
S-adenosyl-L-methionine zwitterion is used to produce S-adenosyl-L-homocysteine zwitterion [PMID 14705, 657528, 1508200, 1556110, 2585022, 2758725 and 350 more]; (S)-reticulinium(1+).
TYR controls production of L-dopa zwitterion [PMID 1429711, 3089298, 7813420, 9758418, 16965273, 17083485 and 2 more].
2-oxoglutarate(2-) reacts with L-dopa zwitterion.
3,4-dihydroxyphenylacetaldehyde reacts with dopaminium(1+) [PMID 8891913, 10556560].
(S)-norlaudanosoline reacts with S-adenosyl-L-methionine zwitterion.
tyraminium reacts with sapropterin.

Genes (1): TYR
Small molecules (14): (S)-norlaudanosoline; (S)-reticulinium(1+); 2-oxoglutarate(2-); 3,4-dihydroxyphenylacetaldehyde; 3,4-dihydroxyphenylpyruvate; 4a-hydroxy-L-erythro-5,6,7,8-tetrahydrobiopterin; L-dopa zwitterion; L-glutamate(1-); L-tyrosine zwitterion; S-adenosyl-L-homocysteine zwitterion; S-adenosyl-L-methionine zwitterion; dopaminium(1+); sapropterin; tyraminium